Organism: Homo sapiens

Regulation collected from pathway and interaction resources:
- MAPK8 (Mitogen-activated protein kinase 8) inhibits [this gene product] [HINT, InnateDB, Lit-BM-17, PhosphoSite, SIGNOR, Sparser, iPTMnet; PMID 19910486, 32707033, 33961781, 35271311, 26186194, 30566428, 34137789]
- MAPK9 (Mitogen-activated protein kinase 9) acts on [this gene product] [HINT, HPRD, InnateDB, IntAct, PhosphoPoint, SPIKE; PMID 19910486, 21749326, 32707033, 16189514, 25416956]
- AURKA (Aurora kinase A) activates [this gene product] [HINT, PhosphoSite, REACH, SIGNOR; PMID 32707033, 33961781, 25501809, 26713495]
- CDK5RAP2 (CDK5 regulatory subunit-associated protein 2) activates [this gene product] [SIGNOR; PMID 26297806]
- FBXO7 (F-box only protein 7) inhibits [this gene product] [SIGNOR; PMID 30566428]
- MAP3K3 (Mitogen-activated protein kinase kinase kinase 3) activates [this gene product] [SIGNOR; PMID 30566428]
- PLK1 (Serine/threonine-protein kinase PLK1) acts on [this gene product] [PhosphoSite; PMID 28973348]
- Phosphorylation at Ser32 by AURKA [PhosphoSite, SIGNOR; PMID 25501809]
- Phosphorylation at Ser33 by AURKA [PhosphoSite, SIGNOR; PMID 25501809]
- Phosphorylation at Ser49 by AURKA [PhosphoSite, REACH; PMID 26713495]
- Phosphorylation at Thr50 by AURKA [PhosphoSite, REACH; PMID 26713495]
- Phosphorylation at Ser897 by PLK1 [PhosphoSite]
- Phosphorylation at Thr1053 by MAPK8 [PhosphoSite, SIGNOR, Sparser; PMID 30566428]
- Binding partners, no direction known: ENKD1 [HINT, HuRI, IntAct; PMID 26496610, 32296183]; GABARAPL1 [SPIKE; PMID 20562859]; GABARAPL2 [SPIKE; PMID 20562859]; LRIF1 [HPRD, SPIKE; PMID 16169070]; RALY [HPRD, SPIKE; PMID 16169070, 17145710]; TBP [HPRD, SPIKE; PMID 16169070, 17145710]

Intercellular roles and location: intracellular

Target: WDR62
Identifier: O43379
Protein name: WD repeat-containing protein 62